Left side:
- [DsrC protein]-S-sulfanyl-L-cysteine/L-cysteine: GENERIC:11724; reactive part L-cysteine residue (CHEBI:29950); reactive part S-sulfanyl-L-cysteine residue (CHEBI:61963)
- 2 x A [hydrogen acceptor]: CHEBI:13193; formula R, charge 0; SMILES *
- 3 x H2O [water]: CHEBI:15377; formula H2O, charge 0; SMILES O
Right side:
- [DsrC protein]-dithiol: GENERIC:11723; reactive part L-cysteine residue (CHEBI:29950, position C1); reactive part L-cysteine residue (CHEBI:29950, position C2)
- sulfite: CHEBI:17359; formula O3S, charge -2; SMILES O=S([O-])[O-]
- 2 x AH2 [hydrogen donor]: CHEBI:17499; formula H2R, charge 0; SMILES [H]*[H]
- 2 x H(+) [hydron]: CHEBI:15378; formula H, charge 1; SMILES [H+]
Reaction SMILES (left to right): *N[C@@H](CS)C(*)=O.*N[C@@H](CSS)C(*)=O.*.*.[H]O[H].[H]O[H].[H]O[H]>>*N[C@@H](CS)C(*)=O.*N[C@@H](CS)C(*)=O.O=S([O-])[O-].[H]*[H].[H]*[H].[H+].[H+]
Status: approved, chemically balanced.

Literature: PMID:18829451, PMID:24662917, PMID:9695921, PMID:7338517

These participants make up RHEA:47016: [DsrC protein]-S-sulfanyl-L-cysteine/L-cysteine + 2 A + 3 H2O = [DsrC protein]-dithiol + sulfite + 2 AH2 + 2 H(+)
Comment: RHEA:47016 part of RHEA:47008.
